vegfaa (ZFIN:ZDB-GENE-990415-273)
GO-CAM causal activity model. Organism: Danio rerio.

Annotated activities:
- vegfaa acts causally upstream of or within regulation of heart contraction [mutant phenotype: PMID 15998812]
- vegfaa acts causally upstream of or within artery morphogenesis [mutant phenotype: PMID 19815777]
- vegfaa acts causally upstream of or within sprouting angiogenesis [mutant phenotype: PMID 19815777]
- vegfaa acts causally upstream of or within vascular endothelial growth factor receptor signaling pathway [genetic interaction: PMID 12110173]
- vegfaa acts causally upstream of or within thyroid gland development [mutant phenotype: PMID 16968815]
- vegfaa acts causally upstream of or within angiogenesis [mutant phenotype: PMID 16753140]
- vegfaa acts causally upstream of or within positive regulation of phosphatidylinositol 3-kinase/protein kinase B signal transduction [direct assay: PMID 16537812]
- vegfaa acts causally upstream of or within pronephros development [mutant phenotype: PMID 16753140]
- vegfaa acts causally upstream of or within vasculature development [mutant phenotype: PMID 23212515]
- vegfaa acts causally upstream of or within hemopoiesis [direct assay: PMID 11578859]
- vegfaa acts causally upstream of or within vasculogenesis [mutant phenotype: PMID 12110173]
- vegfaa acts causally upstream of or within branching involved in blood vessel morphogenesis [mutant phenotype: PMID 11119306]
- vegfaa acts causally upstream of or within blood vessel endothelial cell proliferation involved in sprouting angiogenesis [direct assay: PMID 16537812]
- vegfaa acts causally upstream of or within cardioblast migration to the midline involved in heart rudiment formation [mutant phenotype: PMID 28230770]
- vegfaa acts causally upstream of or within regulation of vasculature development [genetic interaction: PMID 22884368]
- vegfaa acts causally upstream of or within motor neuron axon guidance [genetic interaction: PMID 16110501]
- vegfaa acts causally upstream of or within regulation of angioblast cell migration involved in selective angioblast sprouting [mutant phenotype: PMID 19815777]
- vegfaa acts causally upstream of or within positive regulation of angiogenesis [mutant phenotype: PMID 23132244]
- vegfaa acts causally upstream of or within endocardial progenitor cell migration to the midline involved in heart field formation [genetic interaction: PMID 21385766]
- vegfaa acts causally upstream of or within response to glucose [direct assay: PMID 26276677]
- vegfaa acts causally upstream of or within blood vessel development [mutant phenotype: PMID 16968815]
- vegfaa acts causally upstream of or within angioblast cell migration from lateral mesoderm to midline [mutant phenotype: PMID 11861480]
- vegfaa has protein binding; input nrp1b [physical interaction: PMID 15183302]